# E9QJS7
Organism: Mus musculus

Receptors in cell-cell communication lists:
Lpar1 (Lysophosphatidic acid receptor 1): listed by OmniPath ligrecextra
Lpar2 (Lysophosphatidic acid receptor 2): listed by OmniPath ligrecextra
Lpar3 (Lysophosphatidic acid receptor 3): listed by OmniPath ligrecextra